sulfoxaflor
Rattus norvegicus, Comparative Toxicogenomics Database, MeSH C560328

Sulfoxaflor results in increased expression of protein:
- Ifng, Il10, Il1b, Il6, Tnf (PMID 33733559)

Sulfoxaflor results in increased expression of mRNA:
- Cd3e, Itgam (PMID 33733559)
- Cyp2b1, Cyp3a23-3a1 (PMID 23607986)

Sulfoxaflor results in decreased activity of protein:
- Cat (PMID 33733559)

Interactions in context:
- Resveratrol affects the reaction [sulfoxaflor results in decreased activity of CAT protein] (PMID 33733559)
- Resveratrol inhibits the reaction [sulfoxaflor results in increased expression of CD3E mRNA] (PMID 33733559)
- sulfoxaflor binds to and results in increased activity of [CHRNA1 protein binds to CHRNA1 protein binds to CHRNB1 protein binds to CHRNG protein binds to CHRND protein] (PMID 22461452)
- sulfoxaflor inhibits the reaction [Acetylcholine results in increased activity of [CHRNA4 protein binds to CHRNA4 protein binds to CHRNA4 protein binds to CHRNB2 protein binds to CHRNB2 protein]] (PMID 39800138)
- sulfoxaflor inhibits the reaction [Acetylcholine results in increased activity of [CHRNA4 protein binds to CHRNA4 protein binds to CHRNB2 protein binds to CHRNB2 protein binds to CHRNB2 protein]] (PMID 39800138)
- sulfoxaflor results in increased activity of [CHRNA4 protein binds to CHRNA4 protein binds to CHRNA4 protein binds to CHRNB2 protein binds to CHRNB2 protein] (PMID 39800138)
- sulfoxaflor results in increased activity of [CHRNA4 protein binds to CHRNA4 protein binds to CHRNB2 protein mutant form binds to CHRNB2 protein mutant form binds to CHRNB2 protein mutant form] (PMID 39800138)
- sulfoxaflor results in increased activity of [CHRNA4 protein binds to CHRNB2 protein] (PMID 39800138)
- Resveratrol inhibits the reaction [sulfoxaflor results in increased expression of IFNG protein] (PMID 33733559)
- Resveratrol inhibits the reaction [sulfoxaflor results in increased expression of IL10 protein] (PMID 33733559)
- Resveratrol inhibits the reaction [sulfoxaflor results in increased expression of IL1B protein] (PMID 33733559)
- Resveratrol affects the reaction [sulfoxaflor results in increased expression of IL6 protein] (PMID 33733559)
- Resveratrol affects the reaction [sulfoxaflor results in increased expression of ITGAM mRNA] (PMID 33733559)
- Resveratrol inhibits the reaction [sulfoxaflor results in increased expression of TNF protein] (PMID 33733559)

Effects on cell and tissue processes:
- sulfoxaflor affects adult feeding behavior (PMID 33217531)
- sulfoxaflor affects erythrocyte homeostasis, in Erythrocytes (PMID 33733559)
- Resveratrol affects the reaction [sulfoxaflor results in decreased glutathione peroxidase activity], in Thymus Gland (PMID 33733559)
- Resveratrol inhibits the reaction [sulfoxaflor results in decreased glutathione peroxidase activity], in Spleen (PMID 33733559)
- sulfoxaflor results in decreased glutathione peroxidase activity, in Spleen (PMID 33733559)
- sulfoxaflor results in decreased glutathione peroxidase activity, in Thymus Gland (PMID 33733559)
- sulfoxaflor affects hemoglobin metabolic process, in Blood (PMID 33733559)
- Resveratrol inhibits the reaction [sulfoxaflor affects leukocyte homeostasis], in Leukocytes (PMID 33733559)
- sulfoxaflor affects leukocyte homeostasis, in Leukocytes (PMID 33733559)
- Resveratrol affects the reaction [[sulfoxaflor affects lipid catabolic process] which results in increased abundance of Malondialdehyde], in Spleen (PMID 33733559)
- Resveratrol affects the reaction [[sulfoxaflor affects lipid catabolic process] which results in increased abundance of Malondialdehyde], in Thymus Gland (PMID 33733559)
- sulfoxaflor affects lipid catabolic process, in Spleen (PMID 33733559)
- sulfoxaflor affects lipid catabolic process, in Thymus Gland (PMID 33733559)
- [sulfoxaflor affects lipid catabolic process] which results in increased abundance of Malondialdehyde, in Spleen (PMID 33733559)
- [sulfoxaflor affects lipid catabolic process] which results in increased abundance of Malondialdehyde, in Thymus Gland (PMID 33733559)
- sulfoxaflor results in increased necrotic cell death, in Spleen (PMID 33733559)
- Resveratrol inhibits the reaction [sulfoxaflor results in decreased superoxide dismutase activity], in Spleen (PMID 33733559)
- Resveratrol inhibits the reaction [sulfoxaflor results in decreased superoxide dismutase activity], in Thymus Gland (PMID 33733559)
- sulfoxaflor results in decreased superoxide dismutase activity, in Spleen (PMID 33733559)
- sulfoxaflor results in decreased superoxide dismutase activity, in Thymus Gland (PMID 33733559)
